RIPK1 (receptor (TNFRSF)-interacting serine-threonine kinase 1)
Signalling relations curated in SPIKE. Organism: Homo sapiens.

Member of: DISC (complex); TNFR-Signalosome (complex); ripoptosome (complex); TNF-alpha induced complex II (complex); TNF-alpha induced complex IIb (complex); TNFR1 (complex); TNF-alpha induced complex I (complex); pid_m_201617_CFLAR/RIP1 (complex)
Upstream: CASP2 activates (+) RIPK1 by physical interaction [Lamkanfi 2005, PMID 15590671]
Upstream: CASP10 inhibits (-) RIPK1 by proteolytic processing [Fischer 2006, PMID 16186808]
Upstream: TNFRSF10A activates (+) RIPK1 by physical interaction [Chaudhary 1997, PMID 9430227]
Upstream: TNFRSF10B activates (+) RIPK1 by physical interaction [Chaudhary 1997, PMID 9430227]
Upstream: TICAM1 activates (+) RIPK1 by physical interaction [Kawai 2006, PMID 16410796]
Upstream: FADD activates (+) RIPK1 by physical interaction [Wang 2008, PMID 18485876]
Upstream: PIDD1 activates (+) RIPK1 by physical interaction [Janssens 2005, PMID 16360037]
Upstream: CRADD activates (+) RIPK1 by physical interaction [Ahmad 1997, PMID 9044836]
Upstream: TRAF2 activates (+) RIPK1 by ubiquitination [Hsu 1996, PMID 8612133] [Blackwell 2009, PMID 18981220] [Takeuchi 1996, PMID 8702708]
Upstream: TRADD activates (+) RIPK1 by physical interaction [Hsu 1996, PMID 8612133]
Upstream: MIR155 inhibits (-) RIPK1 by mrna stability [Tili 2007, PMID 17911593] [Ma 2011, PMID 21502305]
Upstream: RIPK3 inhibits (-) RIPK1 by phosphorylation [Sun 2002, PMID 11734559]
Upstream: TNFAIP3 inhibits (-) RIPK1 by deubiqitination [Wertz 2004, PMID 15258597]
Upstream: BIRC2 activates (+) RIPK1 by ubiquitination [Flygare 2009, PMID 19284370]
Upstream: BIRC3 activates (+) RIPK1 by ubiquitination [Flygare 2009, PMID 19284370]
Upstream: MIR155HG inhibits (-) RIPK1 [Tili 2007, PMID 17911593]
Upstream: TNFRSF1A activates (+) RIPK1 by physical interaction [Hsu 1996, PMID 8612133]
Upstream: CASP8 inhibits (-) RIPK1 by proteolytic processing [Sakurai 2003, PMID 12842894] [DiDonato 1996, PMID 8657102] [Chaudhary 2000, PMID 11002417] [Kim 2000, PMID 11002422] [Heissmeyer 1999, PMID 10469655] [Petro 2001, PMID 11042193]
Downstream: RIPK1 activates (+) MAP3K1 by phosphorylation [Kim 2001, PMID 11369754]
Downstream: RIPK1 activates (+) IKK by physical interaction [Hur GM 2003, PMID 12654725]
Downstream: RIPK1 activates (+) FADD by physical interaction [Kim 2000, PMID 11002422]
Interacts with: CASP8 (Y2H) [PMID 17145710]; HSP90AB1 (IP) [PMID 14743216]; HSPA5 (Y2H) [PMID 14743216, 17145710]; HSPA8 (Y2H) [PMID 14743216, 17145710]; TNF (Y2H) [PMID 17145710]; TNFRSF1A (Y2H) [PMID 18329793]; TRAF3 (Y2H) [PMID 8612133]; TRAF1 (IP) [PMID 8612133, 16713569]; TRAF2 (IP) [PMID 8612133, 16713569]; TUBA3C (Y2H) [PMID 14743216, 17145710]; RCN2 (Y2H) [PMID 14743216, 17145710]; PIDD1 (IP) [PMID 16360037, 17159900]; MAP3K1 [PMID 11369754]; ACTB (Y2H) [PMID 17145710]; TUBB4A (IP) [PMID 14743216]; HSP90AA1 (Y2H) [PMID 10744744, 14743216, 17145710]; TUBB (IP) [PMID 14743216]; TIMM50 (IP) [PMID 14743216]; DNAJA1 (Y2H) [PMID 14743216, 17145710]; RPL23 (Y2H) [PMID 14743216, 17145710]; EGFR [PMID 11116146]; PTK2 [PMID 12748169]; TRIM38 (Y2H) [PMID 11854271]; RIPK3 [PMID 11585904]; CAD (Y2H) [PMID 14743216, 17145710]
Interacts with: HSPA9 (Y2H) [PMID 14743216, 17145710]; HSPA1A (Y2H) [PMID 14743216, 17145710]; HSPA1L (Y2H) [PMID 14743216, 17145710]; RIPK1 (IP) [PMID 14743216]; RIPK1 (IP) [PMID 14743216]; ACTG1 (IP) [PMID 14743216]; FAS (Y2H) [PMID 17145710]; TRADD [PMID 8612133]; CDC42BPB (Y2H) [PMID 20936779]; IKBKG [PMID 10755617, 10880512]; MAP3K3 [PMID 14585994]; SLC25A5 (Y2H) [PMID 14743216, 17145710]